A KEGG ortholog group

## Functional classification
* KEGG Orthology (KO) > Brite Hierarchies > Protein families: signaling and cellular processes > Domain-containing proteins not elsewhere classified
* Domain-containing proteins not elsewhere classified > EGF-like domain-containing proteins > hEGF / cEGF domain-containing proteins

Name of this ortholog: fibulin 7
KEGG ortholog K17342
Symbol: FBLN7

## Genes in model organisms
* Homo sapiens (human): FBLN7
* Mus musculus (house mouse): Fbln7
* Rattus norvegicus (rat): Fbln7
* Danio rerio (zebrafish): fbln7, si:dkey-234i14.3, 100330861

## References
* de Vega S et al. TM14 is a new member of the fibulin family (fibulin-7) that interacts with extracellular matrix molecules and is active for cell binding. J Biol Chem 282:30878-88 (2007) PMID:17699513
